Chorismate biosynthesis in Leptospira interrogans serogroup Icterohaemorrhagiae serovar copenhageni (strain Fiocruz L1-130)

Class: Metabolic intermediate biosynthesis

Sub-pathway: chorismate from D-erythrose 4-phosphate and phosphoenolpyruvate
Step 2 of 7: 3-dehydroquinate synthase, gene aroB (LIC_20068), UniProt Q75FW3, EC 4.2.3.4
  7-phospho-2-dehydro-3-deoxy-D-arabino-heptonate = 3-dehydroquinate + phosphate [RHEA:21968]
  Cofactors: NAD(+), Co(2+), Zn(2+)
  Location: Cytoplasm
  Function: Catalyzes the conversion of 3-deoxy-D-arabino-heptulosonate 7-phosphate (DAHP) to dehydroquinate (DHQ).
  Evidence for the pathway: by sequence model
Step 4 of 7: Shikimate dehydrogenase (NADP(+)), gene aroE (LIC_12949), UniProt Q72N87, EC 1.1.1.25
  shikimate + NADP(+) = 3-dehydroshikimate + NADPH + H(+) [RHEA:17737]
  Function: Involved in the biosynthesis of the chorismate, which leads to the biosynthesis of aromatic amino acids. Catalyzes the reversible NADPH linked reduction of 3-dehydroshikimate (DHSA) to yield shikimate (SA).
  Evidence for the pathway: by sequence model
Step 6 of 7: 3-phosphoshikimate 1-carboxyvinyltransferase, gene aroA (LIC_12449), UniProt Q72PM1, EC 2.5.1.19
  3-phosphoshikimate + phosphoenolpyruvate => 5-O-(1-carboxyvinyl)-3-phosphoshikimate + phosphate [RHEA:21256]
  Location: Cytoplasm
  Function: Catalyzes the transfer of the enolpyruvyl moiety of phosphoenolpyruvate (PEP) to the 5-hydroxyl of shikimate-3-phosphate (S3P) to produce enolpyruvyl shikimate-3-phosphate and inorganic phosphate.
  Evidence for the pathway: by sequence model
Step 7 of 7: Chorismate synthase, gene aroC (LIC_10140), UniProt Q72W01, EC 4.2.3.5
  5-O-(1-carboxyvinyl)-3-phosphoshikimate = chorismate + phosphate [RHEA:21020]
  Cofactors: FMNH2
  Evidence for the pathway: by sequence model
